Promotion, Sine oculis homeobox 1 positive progenitor cells in endometrium leads to Endometrial squamous metaplasia, Increase
Key event relationship 3626, AOP-Wiki
Upstream event: Promotion, Sine oculis homeobox 1 positive progenitor cells in endometrium
Downstream event: Endometrial squamous metaplasia, Increase

Taxa (evidence): Homo sapiens, Mus musculus (high)
Life stages: Embryo (high), Adult (high), Birth to < 1 month (high), 1 to < 3 months (high), 6 to < 12 months (high), 1 to < 2 years (high)
Sex: Female (high)

Part of:
- Early-life estrogen receptor agonism leading to endometrial adenosquamous carcinoma via promotion of sine oculis homeobox 1 progenitor cells (AOP 167)

Description:
Due to the pressure applied by six1 expression on cell proliferation and progenitor population expansion, the early developmental establishment of six1+ progenitor cells in the endometrium allows for subseqent altered differentiation, including squamous metaplasia.
Suen et al., 2016 and Jefferson et al., 2011 both observed distinct cell-type specific six1 transcript expression differences. “In the vaginal and cervical epithelium, SIX1 localized to the stratified squamous epithelium, with highest expression in the basal and suprabasal layers. In the endocervix, nuclear SIX1 immunolabeling was observed in simple columnar glandular epithelial cells only when there was a layer of progenitor-like basal cells directly subjacent to the luminal cells. SIX1 expression was not observed in endometrial luminal epithelium or morphologically normal glands. SIX1 was present in the uteri of a few control mice but was limited to small focal areas of squamous metaplasia in the uterine body.” (Suen et al., 2016). In contrast, SIX1 was present in the uterus in low numbers after just 5 days of GEN or DES treatment. At 6 months of age, SIX1 localized to basal cell and squamous metaplasia in nonneoplastic endometrial glands of most mice neonatally exposed to GEN or DES.

Evidence collection:
This Key Event Relationship was part of an Environmental Protection Agency effort to develop AOPs that establish scientifically supported causal linkages between alternative endpoints measured using new approach methodologies (NAMs) and guideline apical endpoints measured in Tier 1 and Tier 2 test guidelines (U.S. EPA, 2024) employed by the Endocrine Disruptor Screening Program (EDSP). A series of key events that represent significant, measurable, milestones connecting molecular initiation to apical endpoints indicative of adversity were identified based on scientific review articles and empirical studies. Additionally, scientific evidence supporting the causal relationships between each pair of key events was assembled and evaluated. The present effort focused primarily on empirical studies with laboratory rodents and other mammals.
A set of related publications, Suen et al., 2016, 2018, and 2019 were used as originating publications followed by further investigation of the bibliography and google scholar to retrieve full articles.

Biological plausibility:
Dysregulated six1 expression promotes progenitor expansion and plasticity. Importantly, six1 expression is not normally seen in the endometrial epithelium. However, under the influence of neonatal estrogen treatments, established six1+ progenitor cells do occur. Subsequent expansion of undifferentiated or poorly committed cells can predispose to aberrant differentiations pathways, including metaplastic changes.
Similarly, six1 has been shown to regulate epithelial cell fate, including promoting to a basal/squamous phenotype in other tissues (e.g., breast, reproductive tract) (McCoy et al., 2009 and Terakawa et al., 2020).
The endometrium itself is a hormone/inflammatory responsive environment in which cues may push progenitors toward a squamous fate as a protective differentiation pathway.

Empirical evidence:
The following studies measure concurrent squamous metaplasia and six1+ immunolabeling as well as establish differences between six1+ and six1 deleted mice in terms of metaplastic change in a specific uterine tissus (uterine horn).
Suen et al., 2016 and 2018 measured six1 localized to basal and squamous metaplasia in nonneoplastic endometrial glands of most mice neonatally exposed to GEN or DES.
Suen et al., 2019 further investigated the role of developmental DES treatment in six1+ and six1 deleted mice and found region specific (uterine horns) incidence of metaplastic change in the six1+ group, relative to the six1 deleted group, at 6 and 12 months. They concluded that these data indicate DES-induced six1 acts as a differentiation factor leading to basal cell and squamous metaplasia in the region.

Uncertainties and inconsistencies:
Suen et al., 2019 also found a higher incidence of endometrial carcinoma in DES Six1 deleted compared to DES Six1+ mice at 6 months. By 12 months, both genotypes had a similarly high incidence and distribution of neoplastic lesions. This seems to demonstrate that SIX1 expression isn’t required for DES-induced carcinogenesis in the uterus and instead suggests that it may provide some degree of protection (as seen at the 6 month timestep) by promoting metaplastic change. They go on to note that neoplastic cells within DES-exposed Six1 deleted mice were not confined to a the uterine horn or uterine body. This finding indicates that conditional Six1 deletion does not shift the location of carcinoma development in a way that is similar to the shift in the appearance of basal cell metaplasia

Time scale:
Suen et al., 2016 measured uteri from GEN and DES exposed mice at 5 days, and 6, 12, and 18 months after treatment. They found no evidence of basal cell, squamous metaplasia, or other proliferative lesions until the observations at 6 months, which continued prominently at 12 and 18 months as well. Notably, both basal cell and squamous metaplasia were prominent features of atypical hyperplasias and carcinomas in GEN or DES exposed mice.

Taxonomic applicability:
Taxonomic Applicability
The evidence presented here derive from mouse tissues. The taxonomic applicability could plausibly be extended to other mammals expressing the six1 protein and having a uterus.measured.
Lifestage Applicability
The evidence pres eneted here were made during postnatal day 1 through 18 months. The lifestage applicability is relevent to the early developmental stages, where estrogenic influences come into play, and subsequent development to adulthood where the effects are measured.
Sex Applicability
The sex applicability is limited to females as a consequence of the measurement occuring on endometrial tissue.

References:
Jefferson, W. N., Padilla-Banks, E., Phelps, J. Y., Gerrish, K. E., & Williams, C. J. (2011). Permanent oviduct posteriorization after neonatal exposure to the phytoestrogen genistein. Environmental health perspectives, 119(11), 1575-1582.
McCoy, E. L., Iwanaga, R., Jedlicka, P., Abbey, N. S., Chodosh, L. A., Heichman, K. A., ... & Ford, H. L. (2009). Six1 expands the mouse mammary epithelial stem/progenitor cell pool and induces mammary tumors that undergo epithelial-mesenchymal transition. The Journal of clinical investigation, 119(9), 2663-2677.
Suen, A. A., Jefferson, W. N., Wood, C. E., & Williams, C. J. (2019). SIX1 regulates aberrant endometrial epithelial cell differentiation and cancer latency following developmental estrogenic chemical exposure. Molecular Cancer Research, 17(12), 2369-2382.
Suen, A. A., Jefferson, W. N., Williams, C. J., & Wood, C. E. (2018). Differentiation patterns of uterine carcinomas and precursor lesions induced by neonatal estrogen exposure in mice. Toxicologic pathology, 46(5), 574-596.
Suen, A. A., Jefferson, W. N., Wood, C. E., Padilla-Banks, E., Bae-Jump, V. L., & Williams, C. J. (2016). SIX1 oncoprotein as a biomarker in a model of hormonal carcinogenesis and in human endometrial cancer. Molecular Cancer Research, 14(9), 849-858.
Terakawa, J., Serna, V. A., Nair, D. M., Sato, S., Kawakami, K., Radovick, S., ... & Kurita, T. (2020). SIX1 cooperates with RUNX1 and SMAD4 in cell fate commitment of Müllerian duct epithelium. Cell Death & Differentiation, 27(12), 3307-3320.